rauwolscine
Type: chemical
Organism: Homo sapiens
Identifier: CHEBI:48562

Targets:
rauwolscine (chemical) down-regulates the activity of HTR2B by chemical inhibition. PMID 9459568